Left side:
- formamide (outside): CHEBI:16397; formula CH3NO, charge 0; SMILES NC=O
Right side:
- formamide (inside): CHEBI:16397; formula CH3NO, charge 0; SMILES NC=O
Reaction SMILES (left to right): [H]C(N)=O>>[H]C(N)=O
Status: approved, transport across a membrane, chemically balanced.

Enzymes curated in Swiss-Prot (5 proteins, 5 organisms):
- Homo sapiens (Human): AQP8, Aquaporin-8 (O94778; experimental; PMID:15948717)
- Plasmodium falciparum (isolate 3D7): AQP, Aquaglyceroporin (Q8II36; experimental; PMID:16889642)
- Rattus norvegicus (Rat): Aqp8, Aquaporin-8 (P56405; experimental; PMID:15948717, PMID:15988592, PMID:20132793)
- Mus musculus (Mouse): Aqp8, Aquaporin-8 (P56404; by similarity)
- Notomys alexis (Spinifex hopping mouse): AQP8, Aquaporin-8 (Q5I4F8; by similarity)

Literature: PMID:15948717, PMID:15988592

These participants make up RHEA:74387: formamide(out) = formamide(in)
